Participants:
- (4Z,15Z)-bilirubin IXalpha C8-beta-D-glucuronoside [(4Z,15Z)-bilirubin IXα C8-β-D-glucuronoside(2−)] (inside): CHEBI:229704; formula C39H42N4O12, charge -2; SMILES C=CC1=C(C)/C(=C/c2[nH]c(Cc3[nH]c(/C=C4\NC(=O)C(C)=C4C=C)c(C)c3CCC(=O)O[C@@H]3O[C@H](C(=O)[O-])[C@@H](O)[C@H](O)[C@H]3O)c(CCC(=O)[O-])c2C)NC1=O
- ATP [ATP(4−)]: CHEBI:30616; formula C10H12N5O13P3, charge -4; SMILES Nc1ncnc2c1ncn2[C@@H]1O[C@H](COP(=O)([O-])OP(=O)([O-])OP(=O)([O-])[O-])[C@@H](O)[C@H]1O
- H2O [water]: CHEBI:15377; formula H2O, charge 0; SMILES O
- (4Z,15Z)-bilirubin IXalpha C8-beta-D-glucuronoside [(4Z,15Z)-bilirubin IXα C8-β-D-glucuronoside(2−)] (outside): CHEBI:229704; formula C39H42N4O12, charge -2; SMILES C=CC1=C(C)/C(=C/c2[nH]c(Cc3[nH]c(/C=C4\NC(=O)C(C)=C4C=C)c(C)c3CCC(=O)O[C@@H]3O[C@H](C(=O)[O-])[C@@H](O)[C@H](O)[C@H]3O)c(CCC(=O)[O-])c2C)NC1=O
- ADP [ADP(3−)]: CHEBI:456216; formula C10H12N5O10P2, charge -3; SMILES Nc1ncnc2c1ncn2[C@@H]1O[C@H](COP(=O)([O-])OP(=O)([O-])[O-])[C@@H](O)[C@H]1O
- phosphate [hydrogenphosphate]: CHEBI:43474; formula HO4P, charge -2; SMILES O=P([O-])([O-])O
- H(+) [hydron]: CHEBI:15378; formula H, charge 1; SMILES [H+]
Reaction SMILES (left to right): C=CC1=C(C)/C(=C/C2=C(C)C(CCC(=O)[O-])=C(CC3=C(CCC(=O)O[C@@H]4O[C@H](C(=O)[O-])[C@@H](O)[C@H](O)[C@H]4O)C(C)=C(/C=C4\NC(=O)C(C)=C4C=C)N3)N2)NC1=O.NC1=NC=NC2=C1N=CN2[C@@H]1O[C@H](COP(=O)([O-])OP(=O)([O-])OP(=O)([O-])[O-])[C@@H](O)[C@H]1O.[H]O[H]>>C=CC1=C(C)/C(=C/C2=C(C)C(CCC(=O)[O-])=C(CC3=C(CCC(=O)O[C@@H]4O[C@H](C(=O)[O-])[C@@H](O)[C@H](O)[C@H]4O)C(C)=C(/C=C4\NC(=O)C(C)=C4C=C)N3)N2)NC1=O.NC1=NC=NC2=C1N=CN2[C@@H]1O[C@H](COP(=O)([O-])OP(=O)([O-])[O-])[C@@H](O)[C@H]1O.O=P([O-])([O-])O.[H+]
Status: approved, transport across a membrane, chemically balanced.

Enzymes curated in Swiss-Prot (13 proteins, 7 organisms):
- Homo sapiens (Human): ABCC3, ATP-binding cassette sub-family C member 3 (O15438; physiological direction left-to-right; experimental; PMID:15083066); ABCC1, ATP-binding cassette sub-family C member 1 (P33527; physiological direction left-to-right; experimental; PMID:9355767); ABCC2, ATP-binding cassette sub-family C member 2 (Q92887; physiological direction left-to-right; experimental; PMID:10421658, PMID:9355767)
- Rattus norvegicus (Rat): Abcc3, ATP-binding cassette sub-family C member 3 (O88563; physiological direction left-to-right; by similarity); Abcc2, ATP-binding cassette sub-family C member 2 (Q63120; physiological direction left-to-right; experimental; PMID:10421658, PMID:9355767); Abcc1, ATP-binding cassette sub-family C member 1 (Q8CG09; physiological direction left-to-right; by similarity)
- Bos taurus (Bovine): ABCC1, ATP-binding cassette sub-family C member 1 (Q8HXQ5; physiological direction left-to-right; by similarity)
- Canis lupus familiaris (Dog) (Canis familiaris): ABCC1, ATP-binding cassette sub-family C member 1 (Q6UR05; physiological direction left-to-right; by similarity)
- Macaca fascicularis (Crab-eating macaque) (Cynomolgus monkey): ABCC1, ATP-binding cassette sub-family C member 1 (Q864R9; physiological direction left-to-right; by similarity)
- Mus musculus (Mouse): Abcc3, ATP-binding cassette sub-family C member 3 (B2RX12; physiological direction left-to-right; by similarity); Abcc1, ATP-binding cassette sub-family C member 1 (O35379; physiological direction left-to-right; by similarity); Abcc2, ATP-binding cassette sub-family C member 2 (Q8VI47; physiological direction left-to-right; by similarity)
- Oryctolagus cuniculus (Rabbit): ABCC2, ATP-binding cassette sub-family C member 2 (Q28689; physiological direction left-to-right; by similarity)

Literature: PMID:15083066, PMID:9355767, PMID:10421658

These participants make up RHEA:66180: (4Z,15Z)-bilirubin IXalpha C8-beta-D-glucuronoside(in) + ATP + H2O = (4Z,15Z)-bilirubin IXalpha C8-beta-D-glucuronoside(out) + ADP + phosphate + H(+)
